Organism: Homo sapiens

Regulation collected from pathway and interaction resources:
1. TP63 (Tumor protein 63) represses transcription of [this gene product] [TransmiR; PMID 22228303, 22356768]
2. CEBPA (CCAAT/enhancer-binding protein alpha) represses transcription of [this gene product] [TransmiR; PMID 24722286]
3. EMX2 (Homeobox protein EMX2) induces transcription of [this gene product] [TransmiR; PMID 25635127]
4. LEF1 (Lymphoid enhancer-binding factor 1) induces transcription of [this gene product] [TransmiR; PMID 26045991]
5. MYCN (N-myc proto-oncogene protein) induces transcription of [this gene product] [TransmiR; PMID 27167114]
6. RPS6KA5 (Ribosomal protein S6 kinase alpha-5) induces transcription of [this gene product] [TransmiR; PMID 26028030]
7. SMAD3 (SMAD family member 3) induces transcription of [this gene product] [TransmiR; PMID 25410655]
8. SMAD4 (SMAD family member 4) induces transcription of [this gene product] [TransmiR; PMID 25410655]
9. SOX2 (Transcription factor SOX-2) regulates transcription of [this gene product] [TransmiR; PMID 25156079]
10. STAT3 (Signal transducer and activator of transcription 3) induces transcription of [this gene product] [TransmiR; PMID 26028030]
11. TAL1 (T-cell acute lymphocytic leukemia protein 1) induces transcription of [this gene product] [TransmiR; PMID 23857984]
12. TCF4 (Transcription factor 4) induces transcription of [this gene product] [TransmiR; PMID 21711587]
13. TCF7L2 (Transcription factor 7-like 2) induces transcription of [this gene product] [TransmiR; PMID 21711587]

Target: hsa-miR-181a-2-3p
Identifier: MIMAT0004558